Metabolic pathways (part 6 of 19)
Source: KEGG, through Pathway Commons. Organism: Homo sapiens.
These relations were computed from reaction records, so a cited paper may support only one of the underlying steps.

Binary relations derived from the pathway's reactions:
- ME3 catalyses a step that precedes the step catalysed by ABAT, BCAT2, GOT2, LDHAL6A, MDH1, ME1, ME2, NME1, NME1-NME2, NME2, NME3, NME4, NME5, NME6, NME7, PCK2, PKLR, PKM, TAT; AGXT [PMID 6783036]; PC [PMID 1993674, 4826475, 6548474, 7818469, 9585002, 10229653 and 10 more]; PDHB [PMID 1993674, 7818469, 12372595, 12651851, 14596586, 16436377 and 5 more].
- MECR catalyses a step that precedes the step catalysed by ACAA2, ECHS1 [PMID 4452359, 6137188, 7567999, 7834997, 8962082, 11750882]; ACADL, ACADM, ACADS, ACADSB, ACADVL, ACOX3, ENPP1, IVD, MCCC2, PIPOX, PRODH2, SDHA.
- MGAM catalyses a step that precedes the step catalysed by ADPGK, HKDC1 [PMID 4743896, 6814909]; AGL, AKR1B1, G6PC1, G6PC2, GANC; GCK [PMID 4743896, 6814909, 8325892]; HK1 [PMID 1637300, 4743896, 6814909]; HK2 [PMID 2177945, 4743896, 6814909, 21177945]; HK3 [PMID 4743896, 6814909, 21072205]; SI [PMID 1256470, 3897250, 5849827, 8609217, 10903344, 11340066 and 4 more].
- MGAT1 catalyses a step that precedes the step catalysed by A4GALT, ABO, ALG13, ALG14, ALG5, B3GALNT1, B3GALT4, B3GALT5, B3GNT3, B3GNT5, B3GNT6, B4GALNT1, B4GALT3, B4GALT6, B4GAT1, C1GALT1, CHPF2, CHSY1, CSGALNACT2, DPAGT1, DPM2, EXT1, EXTL1, GALC, GALNT4, GCNT1, GCNT2, GLB1, GNE, MAN1B1, MGAT2, MGAT3, MGAT4B, MGAT4C, MGAT5, PFKP, PIGA, PIGC, PIGH, PIGP, PIGQ, PIGY, RRM1, UGCG, UGT1A1, UGT1A10, UGT1A3, UGT1A4, UGT1A5, UGT1A6, UGT1A7, UGT1A8, UGT1A9, UGT2A1, UGT2A2, UGT2A3, UGT2B10, UGT2B11, UGT2B15, UGT2B17, UGT2B28, UGT2B4, UGT2B7, UGT8; MAN2A2 [PMID 1702225, 1827260, 8524845, 16754854, 17466984].
- MGAT2 catalyses a step that precedes the step catalysed by A4GALT, ABO, ALG13, ALG14, ALG5, B3GALNT1, B3GALT4, B3GALT5, B3GNT3, B3GNT5, B3GNT6, B4GALNT1, B4GALT3, B4GALT6, B4GAT1, C1GALT1, CHPF2, CHSY1, CSGALNACT2, DPAGT1, DPM2, EXT1, EXTL1, FUT8, GALC, GALNT4, GCNT1, GCNT2, GLB1, GNE, MAN2A2, MGAT1, MGAT4B, MGAT4C, MGAT5, PFKP, PIGA, PIGC, PIGH, PIGP, PIGQ, PIGY, RRM1, UGCG, UGT1A1, UGT1A10, UGT1A3, UGT1A4, UGT1A5, UGT1A6, UGT1A7, UGT1A8, UGT1A9, UGT2A1, UGT2A2, UGT2A3, UGT2B10, UGT2B11, UGT2B15, UGT2B17, UGT2B28, UGT2B4, UGT2B7, UGT8; MGAT3 [PMID 12621063].
- MGAT3 catalyses a step that precedes the step catalysed by A4GALT, ABO, ALG13, ALG14, ALG5, B3GALNT1, B3GALT4, B3GALT5, B3GNT3, B3GNT5, B3GNT6, B4GALNT1, B4GALT3, B4GALT6, B4GAT1, C1GALT1, CHPF2, CHSY1, CSGALNACT2, DPAGT1, DPM2, EXT1, EXTL1, FUT8, GALC, GALNT4, GCNT1, GCNT2, GLB1, GNE, MGAT1, MGAT2, MGAT4B, MGAT4C, MGAT5, PFKP, PIGA, PIGC, PIGH, PIGP, PIGQ, PIGY, RRM1, UGCG, UGT1A1, UGT1A10, UGT1A3, UGT1A4, UGT1A5, UGT1A6, UGT1A7, UGT1A8, UGT1A9, UGT2A1, UGT2A2, UGT2A3, UGT2B10, UGT2B11, UGT2B15, UGT2B17, UGT2B28, UGT2B4, UGT2B7, UGT8.
- MGAT4B catalyses a step that precedes the step catalysed by A4GALT, ABO, ALG13, ALG14, ALG5, B3GALNT1, B3GALT4, B3GALT5, B3GNT3, B3GNT5, B3GNT6, B4GALNT1, B4GALT3, B4GALT6, B4GAT1, C1GALT1, CHPF2, CHSY1, CSGALNACT2, DPAGT1, DPM2, EXT1, EXTL1, FUT8, GALC, GALNT4, GCNT1, GCNT2, GLB1, GNE, MGAT1, MGAT2, MGAT3, MGAT4C, MGAT5, PFKP, PIGA, PIGC, PIGH, PIGP, PIGQ, PIGY, RRM1, UGCG, UGT1A1, UGT1A10, UGT1A3, UGT1A4, UGT1A5, UGT1A6, UGT1A7, UGT1A8, UGT1A9, UGT2A1, UGT2A2, UGT2A3, UGT2B10, UGT2B11, UGT2B15, UGT2B17, UGT2B28, UGT2B4, UGT2B7, UGT8.
- MGAT4C catalyses a step that precedes the step catalysed by A4GALT, ABO, ALG13, ALG14, ALG5, B3GALNT1, B3GALT4, B3GALT5, B3GNT3, B3GNT5, B3GNT6, B4GALNT1, B4GALT3, B4GALT6, B4GAT1, C1GALT1, CHPF2, CHSY1, CSGALNACT2, DPAGT1, DPM2, EXT1, EXTL1, GALC, GALNT4, GCNT1, GCNT2, GLB1, GNE, MGAT1, MGAT2, MGAT3, MGAT4B, MGAT5, PFKP, PIGA, PIGC, PIGH, PIGP, PIGQ, PIGY, RRM1, UGCG, UGT1A1, UGT1A10, UGT1A3, UGT1A4, UGT1A5, UGT1A6, UGT1A7, UGT1A8, UGT1A9, UGT2A1, UGT2A2, UGT2A3, UGT2B10, UGT2B11, UGT2B15, UGT2B17, UGT2B28, UGT2B4, UGT2B7, UGT8.
- MGAT5 catalyses a step that precedes the step catalysed by A4GALT, ABO, ALG13, ALG14, ALG5, B3GALNT1, B3GALT4, B3GALT5, B3GNT3, B3GNT5, B3GNT6, B4GALNT1, B4GALT3, B4GALT6, B4GAT1, C1GALT1, CHPF2, CHSY1, CSGALNACT2, DPAGT1, DPM2, EXT1, EXTL1, GALC, GALNT4, GCNT1, GCNT2, GLB1, GNE, MGAT1, MGAT2, MGAT3, MGAT4B, MGAT4C, PFKP, PIGA, PIGC, PIGH, PIGP, PIGQ, PIGY, RRM1, UGCG, UGT1A1, UGT1A10, UGT1A3, UGT1A4, UGT1A5, UGT1A6, UGT1A7, UGT1A8, UGT1A9, UGT2A1, UGT2A2, UGT2A3, UGT2B10, UGT2B11, UGT2B15, UGT2B17, UGT2B28, UGT2B4, UGT2B7, UGT8.
- MGLL catalyses a step that precedes the step catalysed by AGK, AKR1A1, AKR1B1, ALDH3A1, ALDH3A2, ASAH1, CRLS1, CYP4A22, MOGAT3, PNLIPRP2; GK2 [PMID 1249056, 3955067, 7295321, 9495531, 11470505, 15272052 and 6 more].
- MMUT catalyses a step that precedes the step catalysed by ALAS1, ALAS2 [PMID 1346616, 1939222, 2095458, 2263504, 2567699, 8990001 and 7 more]; DLD, DLST, OGDH, OGDHL; SUCLA2 [PMID 2567699, 8990001, 9765290, 9765291, 10727444, 12438653 and 9 more]; SUCLG1 [PMID 2567699, 8990001, 9765290, 9765291, 10727444, 12438653 and 10 more]; SUCLG2 [PMID 2567699, 8990001, 9765290, 9765291, 10727444, 12438653 and 9 more].
- MOCS1 catalyses a step that precedes the step catalysed by MOCS2 [PMID 11891227, 12571226, 12732628, 15180982].
- MOGAT3 catalyses a step that precedes the step catalysed by ALDH3A1, ALDH3A2, ASAH1, CEPT1, CHPT1, CYP4A22, MGLL, PLCE1, PLPP3, PNLIPRP2, SELENOI, SGMS1, SGMS2.
- MOGS catalyses a step that precedes the step catalysed by AGL, ALG5, B4GALT1, DAD1, GANAB, GANC, GBA1, GCK, HK1, HK2, HK3, HKDC1, LCT, STT3B, UGCG.
- MPI catalyses a step that precedes the step catalysed by FBP1, HK1, HK2, HK3, HKDC1, TALDO1, TKTL2; PFKP [PMID 4241008].
- MTHFD1 catalyses a step that precedes the step catalysed by AMT [PMID 12937168, 15355973]; ATIC [PMID 1881876, 2786332, 9378707, 11948179, 14966129]; BHMT, CYP51A1, MTR, PDHB; DHFR [PMID 6504041]; FPGS [PMID 2786332, 10777604, 12937168]; FTCD [PMID 12815595]; GART [PMID 1881876, 12450384]; SHMT1 [PMID 2786332, 8505317, 8611185, 9038835].
- MTHFD1L catalyses a step that precedes the step catalysed by AMT [PMID 12937168, 15355973]; ATIC [PMID 9378707, 16171773]; BHMT, CYP51A1, DHFR, FTCD, MTR, PDHB, SHMT1; FPGS [PMID 10777604, 12937168]; GART [PMID 12450384, 16171773].
- MTHFD2L catalyses a step that precedes the step catalysed by AMT, DLD, FTCD, MTHFR, MTHFS; SHMT1 [PMID 2786332, 8505317, 8611185, 9038835]; TYMS [PMID 2243092, 2786332, 14967037].
- MTHFR catalyses a step that precedes the step catalysed by AMT, BHMT, CYP11B1, DLD, DLST, MTHFD2L, OGDH, OGDHL, PDHB, SHMT1, TYMS; MTR [PMID 2383427, 2407589, 9013615, 11929966, 29891918].
- MTHFS catalyses a step that precedes the step catalysed by FTCD; MTHFD2L [PMID 2786332, 12764149].
- MTM1 catalyses a step that precedes the step catalysed by CDIPT, DPM2, INPP4B, PI4KB, PIGA, PIGC, PIGH, PIGP, PIGQ, PIGY, PIK3C3.
- MTR catalyses a step that precedes the step catalysed by AMT, BHMT, CBS, CPOX, GART, MTHFR, TAT; ATIC [PMID 8968736, 9013615, 9378707, 11948179, 14966129]; DHFR [PMID 6504041, 8968736, 9013615]; FPGS [PMID 1409616, 8662720, 8968736, 8968737, 9013615, 10777604]; FTCD [PMID 2407589, 7901203, 8968736, 8968737, 9013615, 10773664 and 1 more]; MAT2B [PMID 2407589, 8968736, 8968737, 9013615, 9175157, 10514445 and 3 more]; MTHFD1L [PMID 2407589, 9013615, 16171773]; MTHFD1 [PMID 1881876, 2407589, 8968736, 9013615]; SHMT1 [PMID 2407589, 8505317, 8611185, 8968736, 9013615, 9038835].
- MVD catalyses a step that precedes the step catalysed by GGPS1 [PMID 6833883, 8626466, 9741684, 10026212, 16684881, 16698791 and 6 more]; IDI1 [PMID 8188698, 8626466, 8806705, 11111079, 18823933].
- NADK catalyses a step that precedes the step catalysed by ADPGK [PMID 11594753, 22219026, 23168256]; CD38, ENPP1, G6PC1, G6PC2, GCK, HK1, HK2, HK3, HKDC1, NME5, NMNAT3, NTPCR; GUK1 [PMID 177353, 211390, 6248551, 8663313, 11594753]; NNT [PMID 10673423, 11594753].
- NADSYN1 catalyses a step that precedes the step catalysed by AASS, ACSM5, ACSS2, ACY1, ADA, ADK, ADPGK, AGXT, ALDH18A1, ALDH4A1, AMT, AOC2, AOC3, ASNS, ASPG, ASS1, BCAT2, CAD, CPS1, CTPS1, DAO, DCK, DLD, ENPP1, FBP1, FTCD, GFPT1, GGT5, GLS, GLUD2, GMPS, GNPDA2, GOT2, HAL, HLCS, HMBS, IL4I1, LIPT1, MAOA, MAOB, NMNAT3, NOS3, NT5C, OAT, PAPSS2, PFAS, PPCS, SEPHS1, SHMT1, SLC27A5, TAT, UPB1; ABAT, EARS2 [PMID 12547821]; ACSL4 [PMID 15292367]; FPGS [PMID 1409616, 8662720, 10777604, 12547821]; GAD1, GAD2 [PMID 1924293, 8088791, 10673368, 12547821, 14691540, 16759710 and 1 more]; GCLM [PMID 7826375, 9675072, 10515893, 10733484, 12547821, 12663448 and 1 more]; GLUL [PMID 8551033, 9359847, 12547821, 16267323, 18005987, 19895308]; KYAT1 [PMID 8908429, 10559215, 10756023]; NAGS [PMID 7126172, 12547821]; NME1, NME1-NME2, NME2, NME3, NME4, NME5, NME6, NME7, PKLR, PKM [PMID 1968061, 3511062]; PSAT1 [PMID 12547821, 12633500].
- NAGS catalyses a step that precedes the step catalysed by AANAT, AASS, ABAT, ACACA, ACY1, AGXT, AKR1B10, ALAS1, ALAS2, ALDH18A1, ASAH1, BAAT, BCAT2, CERS1, CES5A, COASY, EARS2, FPGS, FTCD, GAD1, GAD2, GCLM, GFPT1, GGT5, GLS, GLUD2, GLUL, GNPDA2, GPAT3, HGSNAT, HIBCH, IL4I1, JMJD7-PLA2G4B, KYAT1, LPCAT2, LPCAT4, NADSYN1, NAT1, NAT2, OAT, OGDHL, PAFAH2, PFAS, PIGW, PLA2G10, PLA2G12A, PLA2G12B, PLA2G1B, PLA2G2A, PLA2G2C, PLA2G2D, PLA2G2E, PLA2G2F, PLA2G3, PLA2G4A, PLA2G4B, PLA2G4E, PLA2G5, PLA2G6, PLB1, PPT1, PSAT1, SAT2, SPTLC1, TAT; ACAA2 [PMID 7126172, 7649996, 7775433, 7923814, 8898873, 9469587 and 13 more]; ACAT1 [PMID 676035, 3709573, 5725512, 7126172, 8898873, 12459178 and 3 more]; ACOT2 [PMID 7126172, 8898873, 9153233, 10092594, 10578051, 10817395 and 8 more]; ACSL4 [PMID 7126172, 8898873, 9784915, 10479480, 10675551, 11707336 and 2 more]; ACSM5 [PMID 3705620, 5862532, 7126172, 10434065, 12459178, 12616642 and 1 more]; ACSS2 [PMID 7126172, 10843999]; ALDH4A1 [PMID 454616, 2088925, 12459178, 12594532, 15663181]; ALDH6A1 [PMID 1527093, 6418146, 7126172, 8898873, 10947204, 12459178 and 2 more]; DLD [PMID 1429740, 1542694, 2188967, 2365818, 2914958, 3174635 and 20 more]; DLST [PMID 1542694, 2188967, 7126172, 8076640, 8898873, 9727038 and 7 more]; GMPS [PMID 4073493, 7126172, 8898873, 12459178, 12594532]; GOT2 [PMID 754189, 7126172, 8898873, 15189131]; OGDH [PMID 1542694, 7126172, 8076640, 8898873, 12459178, 12594532 and 3 more]; PDHB [PMID 3174635, 7126172, 8898873, 9045657, 12372595, 12459178 and 4 more]; SCP2 [PMID 7126172, 8898873, 10706581, 12459178, 12594532]; SLC27A5 [PMID 7126172]; SUCLA2, SUCLG1, SUCLG2 [PMID 7126172, 8898873, 9765291, 12459178, 12594532, 13783048].
- NANP catalyses a step that precedes the step catalysed by CMAS [PMID 16237198].
- NAPRT catalyses a step that precedes the step catalysed by APRT, HPRT1, NT5C, PNP, QPRT, UMPS; NMNAT3 [PMID 17402747].
- Each of NAT1, NAT2 catalyses a step that precedes the step catalysed by AANAT, ACOT2, ACSM5, AKR1B10, ALAS1, ALAS2, ASAH1, BAAT, CERS1, CES5A, COASY, CYP1A2, CYP3A43, DLST, GPAT3, HIBCH, JMJD7-PLA2G4B, LPCAT2, LPCAT4, NAGS, OGDH, OGDHL, PAFAH2, PDHB, PIGW, PLA2G10, PLA2G12A, PLA2G12B, PLA2G1B, PLA2G2A, PLA2G2C, PLA2G2D, PLA2G2E, PLA2G2F, PLA2G3, PLA2G4A, PLA2G4B, PLA2G4E, PLA2G5, PLA2G6, PLB1, PPT1, SAT2, SPTLC1, SUCLA2, SUCLG1, SUCLG2, XDH; ACAA2 [PMID 18371312]; ACAT1 [PMID 5725512, 17371050]; ACSL4 [PMID 9024171, 11889465, 12525535, 18003621, 19842618, 28193492]; ACSS2 [PMID 9024171, 10843999, 19842618]; ALDH6A1 [PMID 1527093, 10947204]; DLD [PMID 2365818, 3718468, 9621512]; SCP2 [PMID 10706581]; SLC27A5 [PMID 9024171, 10479480, 10749848, 11980911, 19842618].
- Each of NME1, NME2 catalyses a step that precedes the step catalysed by ABAT, ACSM5, ADK, AGXT, ASNS, ASS1, BCAT2, ENO1, FBP1, GMPS, HLCS, LIPT1, ME1, ME2, ME3, NADSYN1, NT5C, PAPSS2, PC, PCK2, PDHB, SEPHS1, TAT; ACSL4 [PMID 1735445, 1988962, 2355017, 6361812, 7061426, 7150652 and 5 more]; ACSS2 [PMID 7061426, 7150652, 8717435, 16906315]; ADPGK [PMID 9924799]; DCK [PMID 1406603, 9342341, 9924799, 10387103, 12535661]; ENO2, ENO3 [PMID 5939, 6626557, 8967971, 10585400]; LDHAL6A [PMID 2440048, 8967971, 10585400, 11377399, 15240094]; NME5 [PMID 8967971, 10585400]; PPCS [PMID 9924799, 11923312]; RRM1 [PMID 9924799, 14729598, 16376858]; SLC27A5 [PMID 1735445, 1988962, 2355017, 6361812, 6639941, 7892212]; UCK1 [PMID 1527001, 7864626, 8509416, 10449533, 11108725, 17180682].
- NME1-NME2 catalyses a step that precedes the step catalysed by ABAT, ACSM5, ACSS2, ADK, ADPGK, AGXT, ASNS, ASS1, BCAT2, DCK, ENO1, FBP1, GMPS, HLCS, LIPT1, ME1, ME2, ME3, NADSYN1, NME5, NT5C, PAPSS2, PC, PCK2, PDHB, PPCS, RRM1, SEPHS1, TAT; ACSL4 [PMID 1735445, 1988962, 2355017, 6361812, 7892212, 9784915 and 1 more]; ENO2, ENO3 [PMID 5939, 6626557, 8967971, 10585400]; LDHAL6A [PMID 2440048, 8967971, 10585400, 11377399, 15240094]; SLC27A5 [PMID 1735445, 1988962, 2355017, 6361812, 6639941, 7892212]; UCK1 [PMID 1527001, 7864626, 8509416, 10449533, 11108725, 17180682].
- Each of NME3, NME6 catalyses a step that precedes the step catalysed by ABAT, ACSM5, ADK, ADPGK, AGXT, ASNS, ASS1, BCAT2, ENO1, FBP1, GMPS, HLCS, LIPT1, ME1, ME2, ME3, NADSYN1, NT5C, PAPSS2, PC, PCK2, PDHB, SEPHS1, TAT; ACSL4 [PMID 1735445, 1988962, 2355017, 6361812, 7061426, 7150652 and 5 more]; ACSS2 [PMID 7061426, 7150652, 8717435, 16906315]; DCK [PMID 1406603]; ENO2, ENO3 [PMID 5939, 6626557, 8967971, 10585400]; LDHAL6A [PMID 2440048, 8967971, 10585400, 11377399, 15240094]; NME5 [PMID 8967971, 10585400]; PPCS [PMID 11923312]; RRM1 [PMID 14729598, 16376858]; SLC27A5 [PMID 1735445, 1988962, 2355017, 6361812, 6639941, 7892212]; UCK1 [PMID 1527001, 7864626, 8509416, 10449533, 11108725, 17180682].
- NME4 catalyses a step that precedes the step catalysed by ABAT, ACSM5, ACSS2, ADK, AGXT, ASNS, ASS1, BCAT2, ENO1, FBP1, GMPS, HLCS, LIPT1, ME1, ME2, ME3, NADSYN1, NME5, NT5C, PAPSS2, PC, PCK2, PDHB, SEPHS1, TAT; ACSL4 [PMID 1735445, 1988962, 2355017, 6361812, 7892212, 9784915 and 1 more]; ADPGK [PMID 9098850]; DCK [PMID 1406603]; ENO2, ENO3 [PMID 5939, 6626557, 8967971, 10585400]; LDHAL6A [PMID 2440048, 8967971, 10585400, 11377399, 15240094]; PPCS [PMID 9098850, 11923312]; RRM1 [PMID 9098850, 16376858]; SLC27A5 [PMID 1735445, 1988962, 2355017, 6361812, 6639941, 7892212]; UCK1 [PMID 1527001, 7864626, 8509416, 10449533, 11108725, 17180682].
- NME5 catalyses a step that precedes the step catalysed by ABAT, ACSM5, ACSS2, ADK, ADPGK, AGXT, ASNS, ASS1, BCAT2, ENO1, FBP1, G6PC1, G6PC2, GCK, GMPS, GUK1, HK1, HK2, HK3, HKDC1, HLCS, ITPA, LIPT1, ME1, ME2, ME3, MOCS1, NADK, NADSYN1, NME1-NME2, NME4, NME7, NNT, NT5C, PAPSS2, PC, PCK2, PDHB, POLA1, POLA2, POLD1, POLD2, POLD3, POLD4, POLE, POLE2, POLE3, POLE4, POLG, POLG2, PRIM1, PRIM2, REV3L, SEPHS1, SUCLA2, SUCLG1, SUCLG2, TAT; ACSL4 [PMID 1735445, 1988962, 2355017, 6361812, 7892212, 9784915 and 1 more]; DCK [PMID 1406603]; DTYMK, NME1, NME2, NME3, NME6 [PMID 8967971, 10585400]; ENO2, ENO3 [PMID 5939, 6626557, 8967971, 10585400]; GCH1 [PMID 2500984, 8068008]; LDHAL6A [PMID 2440048, 8967971, 10585400, 11377399, 15240094]; NTPCR [PMID 17291528]; PKLR [PMID 3126495]; PKM [PMID 1854723]; PPCS [PMID 11923312]; RRM1 [PMID 16376858]; SLC27A5 [PMID 1735445, 1988962, 2355017, 6361812, 6639941, 7892212]; UCK1 [PMID 1527001, 7864626, 8509416, 10449533, 11108725, 17180682].
- NME7 catalyses a step that precedes the step catalysed by ABAT, ACSM5, ACSS2, ADK, ADPGK, AGXT, ASNS, ASS1, BCAT2, ENO1, FBP1, GMPS, HLCS, LIPT1, ME1, ME2, ME3, NADSYN1, NME5, NT5C, PAPSS2, PC, PCK2, PDHB, SEPHS1, TAT; ACSL4 [PMID 1735445, 1988962, 2355017, 6361812, 7892212, 9784915 and 1 more]; DCK [PMID 1406603]; ENO2, ENO3 [PMID 5939, 6626557, 8967971, 10585400]; LDHAL6A [PMID 2440048, 8967971, 10585400, 11377399, 15240094]; PPCS [PMID 11923312]; RRM1 [PMID 16376858]; SLC27A5 [PMID 1735445, 1988962, 2355017, 6361812, 6639941, 7892212]; UCK1 [PMID 1527001, 7864626, 8509416, 10449533, 11108725, 17180682].
- NMNAT3 catalyses a step that precedes the step catalysed by CD38 [PMID 8253715, 17402747]; ENPP1, NAPRT, NT5C, QPRT; NADK [PMID 11594753, 17402747]; NADSYN1 [PMID 12547821, 12574164, 14516279, 17402747]; NNT [PMID 1067423, 17402747].
- NNMT catalyses a step that precedes the step catalysed by AMD1, AOX1, ASMT, BHMT, CD38, COMT, COQ3, COQ5, CPOX, MAT2B, PEMT, PNMT, PNP; GAMT [PMID 2001229, 8182091].
- NNT catalyses a step that precedes the step catalysed by ADPGK, G6PC1, G6PC2, GCK, GUK1, HK1, HK2, HK3, HKDC1, NME5, NMNAT3, NTPCR; CD38 [PMID 8253715, 10673423]; ENPP1 [PMID 1067423]; NADK [PMID 10673423, 11594753].
- NOS3 catalyses a step that precedes the step catalysed by ADA, AGXT, AMT, AOC2, AOC3, ARG1, ASL, ASNS, ASPG, AZIN2, BCAT2, CPS1, CTPS1, DAO, DLD, FTCD, GATM, GLS, GLUD2, GLUL, GMPS, GNPDA2, HAL, HMBS, IL4I1, MAOA, MAOB, NADSYN1, OTC, SHMT1, TAT, UPB1; ASS1 [PMID 518841, 6766737, 7515611, 7526779, 8782602, 9173876 and 10 more].
- NSDHL catalyses a step that precedes the step catalysed by FAXDC2; HSD17B7 [PMID 4401584, 10710235, 11969204, 12829805, 14506130].
- NT5C catalyses a step that precedes the step catalysed by ACSL4, ACSM5, ACSS2, ADA, ADK, ADPGK, APRT, ASNS, ASS1, DCK, DGUOK, FBP1, GMPS, GUK1, HLCS, HPRT1, IMPDH1, IMPDH2, LIPT1, NADSYN1, NAPRT, NME1, NME1-NME2, NME2, NME3, NME4, NME5, NME6, NME7, NMNAT3, NT5C1A, NT5C1B, NT5C2, NT5C3A, NT5E, NT5M, PAPSS2, PKLR, PKM, PPCS, QPRT, SEPHS1, SLC27A5, UCK1; CDA [PMID 7923172, 8001985, 8422236, 11133996, 14744791, 15087440]; PNP [PMID 6087295, 9305963, 10899995, 11278417, 12849978, 14706628]; TYMP [PMID 718961, 4291247, 7028324, 9693094]; UPP2 [PMID 6087295, 9305963, 10899995, 11278417, 12849978].
- Each of NT5C1A, NT5C1B, NT5C3A, NT5M catalyses a step that precedes the step catalysed by DGUOK, NT5C, PNP, TYMP.
- NT5C2 catalyses a step that precedes the step catalysed by DGUOK, NT5C, TYMP; PNP [PMID 114517, 2159925, 2737800, 2848805, 6087295, 8450671 and 8 more].
- NT5E catalyses a step that precedes the step catalysed by DGUOK, NT5C, TYMP; PNP [PMID 12180982].
- NTPCR catalyses a step that precedes the step catalysed by ADPGK, BCKDHA, BCKDHB, DLD, DLST, G6PC1, G6PC2, GCK, GUK1, HK1, HK2, HK3, HKDC1, NADK, NNT, OGDH, OGDHL, PDHB, THTPA, TPK1; NME5 [PMID 17291528].
- OAT catalyses a step that precedes the step catalysed by AASS [PMID 1737786, 6434529, 6819292, 9514741, 10775527]; ABAT [PMID 1737786, 6819292, 7721088, 7851425, 9514741, 10407778 and 1 more]; ACY1, AGXT, ARG1, EARS2, FTCD, GAD1, GAD2, GATM, GCLM, GFPT1, GLS, GLUL, GMPS, GNPDA2, GOT1, IDH3A, IDH3B, IDH3G, KYAT1, NADSYN1, ODC1, OGDHL, P4HA1, P4HA2, P4HA3, PFAS, PSAT1; ALDH18A1 [PMID 9514741, 10037775]; ALDH4A1 [PMID 454616, 2088925, 3944130, 6819292, 8621661, 9514741 and 2 more]; BCAT2 [PMID 1737786, 6819292, 6933702, 9165094, 9514741, 11264579 and 1 more]; DLD, DLST, OGDH [PMID 1542694, 1737786, 6819292, 9514741, 24495017, 25210035 and 2 more]; FPGS [PMID 9514741, 10777604]; GGT5 [PMID 1676842, 2753893, 6819292]; GLUD2 [PMID 429360, 1737786, 3368458, 6819292, 9514741, 11903050 and 2 more]; GOT2 [PMID 754189, 1737786, 1973834, 3346220, 6819292, 6930651 and 6 more]; IDH1 [PMID 9514741, 9866202, 16489927]; IDH2 [PMID 8187868, 9514741, 9866202, 12234803, 16489927]; IL4I1 [PMID 6819292]; NAGS [PMID 9514741, 12459178]; OTC [PMID 1737786, 6372096, 6819292, 9514741, 11237854, 12538786]; TAT [PMID 1973834, 9514741].
- ODC1 catalyses a step that precedes the step catalysed by ACY1, AGMAT, ARG1, GATM, OAT, OTC; SAT2 [PMID 2317811, 2318872, 10623504, 12803540]; SRM [PMID 2069720, 2317811, 2318872, 2730590, 8343131, 10623504].
- OGDH catalyses a step that precedes the step catalysed by AANAT, AASS, ABAT, ACAA2, ACAT1, ACOT2, ACSL4, ACSM5, ACSS2, AGXT, AKR1B10, ALDH6A1, ASAH1, BAAT, BCAT2, BCKDHA, CERS1, CES5A, COASY, CYP11B1, DLD, DLST, GLUD2, GOT2, GPAT3, HIBCH, IDH1, IDH2, IDH3A, IDH3B, IDH3G, IL4I1, JMJD7-PLA2G4B, KYAT1, LPCAT2, LPCAT4, MTHFR, NAGS, NTPCR, OAT, P4HA1, P4HA2, P4HA3, PAFAH2, PIGW, PLA2G10, PLA2G12A, PLA2G12B, PLA2G1B, PLA2G2A, PLA2G2C, PLA2G2D, PLA2G2E, PLA2G2F, PLA2G3, PLA2G4A, PLA2G4B, PLA2G4E, PLA2G5, PLA2G6, PLB1, PPT1, PSAT1, SAT2, SCP2, SLC27A5, SPTLC1, TAT, THTPA, TPK1; ALAS1, ALAS2 [PMID 1542694, 1939222, 2263504, 8076640, 16121195, 30929736 and 1 more]; BCKDHB, GOT1 [PMID 3298976, 4074362]; PDHB [PMID 3298976, 4074362, 7317032]; SUCLA2 [PMID 1542694, 8076640, 9765290, 9765291, 10727444, 11477096 and 7 more]; SUCLG1 [PMID 1542694, 8076640, 9765290, 9765291, 10727444, 11477096 and 8 more]; SUCLG2 [PMID 1542694, 8076640, 9765290, 9765291, 10727444, 11477096 and 7 more].
- OGDHL catalyses a step that precedes the step catalysed by AANAT, AASS, ABAT, ACAA2, ACAT1, ACOT2, ACSL4, ACSM5, ACSS2, AGXT, AKR1B10, ALAS1, ALAS2, ALDH6A1, ASAH1, BAAT, BCAT2, BCKDHA, CERS1, CES5A, COASY, CYP11B1, DLD, DLST, GLUD2, GOT2, GPAT3, HIBCH, IDH1, IDH2, IDH3A, IDH3B, IDH3G, IL4I1, JMJD7-PLA2G4B, KYAT1, LPCAT2, LPCAT4, MTHFR, NAGS, NTPCR, OAT, P4HA1, P4HA2, P4HA3, PAFAH2, PIGW, PLA2G10, PLA2G12A, PLA2G12B, PLA2G1B, PLA2G2A, PLA2G2C, PLA2G2D, PLA2G2E, PLA2G2F, PLA2G3, PLA2G4A, PLA2G4B, PLA2G4E, PLA2G5, PLA2G6, PLB1, PPT1, PSAT1, SAT2, SCP2, SLC27A5, SPTLC1, SUCLA2, SUCLG1, SUCLG2, TAT, THTPA, TPK1; BCKDHB, GOT1 [PMID 3298976, 4074362]; PDHB [PMID 3298976, 4074362, 7317032].
- OLAH catalyses a step that precedes the step catalysed by ACOT2, ACSL4, LIPT2, OXSM, PPT1; BAAT [PMID 9153233, 9159116, 10092594, 10578051, 16103133, 16940157].
- OTC catalyses a step that precedes the step catalysed by ACY1, ARG1, GATM, NOS3, OAT, ODC1; ASS1 [PMID 518841, 893420, 3782067, 6766737].
- OXSM catalyses a step that precedes the step catalysed by FASN [PMID 2396980, 3578517, 4452359, 6137188, 7567999, 7834997 and 4 more]; LIPT2, OLAH.
- Each of P4HA1, P4HA2, P4HA3 catalyses a step that precedes the step catalysed by AASS, ABAT, AGXT, ALDH5A1, BCAT2, DHODH, DLD, DLST, GLUD2, GOT1, GOT2, IDH1, IDH2, IDH3A, IDH3B, IDH3G, IL4I1, KYAT1, OAT, OGDH, OGDHL, PRODH, PRODH2, PSAT1, PYCR3, SDHA, SUCLA2, SUCLG1, SUCLG2, TAT.
- PAFAH2 catalyses a step that precedes the step catalysed by AANAT, ACAA2, ACACA, ACAT1, ACOT2, ACSL4, ACSM5, AKR1B10, ALAS1, ALAS2, ALDH3A1, ALDH3A2, ALDH6A1, ASAH1, BAAT, CEPT1, CERS1, CES5A, CHPT1, COASY, DLD, DLST, GPAT3, HGSNAT, HIBCH, JMJD7-PLA2G4B, LPCAT2, LPCAT4, NAGS, NAT1, NAT2, OGDH, OGDHL, PDHB, PIGL, PIGW, PLA2G10, PLA2G12A, PLA2G12B, PLA2G1B, PLA2G2A, PLA2G2C, PLA2G2D, PLA2G2E, PLA2G2F, PLA2G3, PLA2G4A, PLA2G4B, PLA2G4E, PLA2G5, PLA2G6, PLB1, PON1, PPT1, SAT2, SCP2, SELENOI, SLC27A5, SPTLC1, SUCLA2, SUCLG1, SUCLG2; ACSS2 [PMID 7669037, 8028668, 8955149, 9494101, 10843999, 12623130 and 2 more]; ACY1 [PMID 7669037, 8028668, 8955149, 9518469].
- PAH catalyses a step that precedes the step catalysed by DDC, GOT2, IL4I1, QDPR; GOT1 [PMID 9450897, 10727395]; TAT [PMID 3298976, 6128088, 7999802, 8889590, 9642259, 16602095 and 2 more]; TH [PMID 2575455, 3298976, 6127111, 8101641, 8889590, 9642259 and 2 more]; TYR [PMID 3298976, 5294951, 6814365, 9450897, 10727395].
- PAICS catalyses a step that precedes the step catalysed by ADSL [PMID 1302001, 2004782, 2183217, 2253271, 8366112, 10958654 and 3 more]; AGXT, ASPG, ASS1, GAD1, GAD2, GART; ASNS [PMID 2564390, 2886907].
- Each of PANK1, PANK3 catalyses a step that precedes the step catalysed by COASY, PPCDC; ENPP1 [PMID 1121274, 1550553, 1651711, 1679347, 3194209, 6378901 and 7 more]; PPCS [PMID 11479594, 11923312, 12095677, 12554685, 12906824, 14523052 and 7 more].
- PANK2 catalyses a step that precedes the step catalysed by COASY, PPCDC; ENPP1 [PMID 1121274, 1550553, 1651711, 1679347, 3194209, 6378901 and 7 more]; PPCS [PMID 11479594, 11923312, 12095677, 12554685, 12906824, 14523052 and 6 more].
- PANK4 catalyses a step that precedes the step catalysed by COASY, PPCDC; ENPP1 [PMID 1121274, 1550553, 1651711, 1679347, 3194209, 6378901 and 7 more]; PPCS [PMID 11923312].
- PAPSS2 catalyses a step that precedes the step catalysed by ACSL4, ACSM5, ACSS2, ADK, ADPGK, ASNS, ASS1, BPNT1, DCK, ENPP1, FBP1, GMPS, HLCS, LIPT1, NADSYN1, NME1, NME1-NME2, NME2, NME3, NME4, NME5, NME6, NME7, NT5C, PKLR, PKM, PPCS, SEPHS1, SLC27A5; GAL3ST1 [PMID 1330860, 8830034, 9668121, 11931637, 12716056].
- PC catalyses a step that precedes the step catalysed by ABAT, AGXT, BCAT2, LDHAL6A, MDH1, ME1, ME2, ME3, NME1, NME1-NME2, NME2, NME3, NME4, NME5, NME6, NME7, PDHB, PKLR, PKM, TAT; GOT2 [PMID 4052435, 4826475, 6548474, 6930651, 9585002, 10229653 and 10 more]; PCK2 [PMID 4826475, 6548474, 8645161, 9585002, 9657976, 10229653 and 5 more].
- PCCA catalyses a step that precedes the step catalysed by MCEE [PMID 3460076, 6765947, 8188292, 8434582, 11481338, 13752080 and 2 more].
- PCK2 catalyses a step that precedes the step catalysed by AGXT, GOT2, LDHAL6A, MDH1, ME2, ME3, NME1, NME1-NME2, NME2, NME3, NME4, NME5, NME6, NME7, PC, PFKP, SUCLA2, SUCLG1, SUCLG2; ENO1 [PMID 1369209]; ENO2 [PMID 2045099]; ENO3 [PMID 11506403]; PKLR [PMID 3126495]; PKM [PMID 1854723].
- PCYT1A catalyses a step that precedes the step catalysed by CDS1, CHKA, CMAS, DOLK, PCYT2, PFKP, PHOSPHO1, POLR3K, PPCS, RFK, SELENOI, SGMS1, SMPD1; CEPT1 [PMID 226153, 7918629, 8244986, 9593753, 10191259, 10893425 and 2 more]; CHPT1 [PMID 9593753, 10191259, 10893425, 12216837, 12221122].
- PCYT2 catalyses a step that precedes the step catalysed by CDS1, CHPT1, CMAS, DOLK, PCYT1A, PFKP, POLR3K, PPCS, RFK; CEPT1 [PMID 226153, 9083101, 10191259, 10893425, 12216837, 12221122 and 2 more]; SELENOI [PMID 9083101, 10191259, 10893425, 12216837, 12221122, 17132865 and 1 more].
- PDHB catalyses a step that precedes the step catalysed by AANAT, ABAT, ACACA, ACOT2, ACSL4, ACSM5, ACSS2, AGXT, AKR1B10, ALAS1, ALAS2, ALDH6A1, ASAH1, ATIC, BAAT, BCAT2, BCKDHA, CERS1, CES5A, COASY, CYP11B1, CYP51A1, DLD, DLST, GPAT3, HGSNAT, HIBCH, JMJD7-PLA2G4B, LDHAL6A, LPCAT2, LPCAT4, ME1, ME2, ME3, MTHFD1, MTHFD1L, MTHFR, NAT1, NAT2, NME1, NME1-NME2, NME2, NME3, NME4, NME5, NME6, NME7, NTPCR, PAFAH2, PC, PIGW, PKLR, PKM, PLA2G10, PLA2G12A, PLA2G12B, PLA2G1B, PLA2G2A, PLA2G2C, PLA2G2D, PLA2G2E, PLA2G2F, PLA2G3, PLA2G4A, PLA2G4B, PLA2G4E, PLA2G5, PLA2G6, PLB1, PPT1, SAT2, SCP2, SLC27A5, SPTLC1, SUCLA2, SUCLG1, SUCLG2, TAT, THTPA, TPK1; ACAA2 [PMID 3174635, 4721607, 7649996, 7775433, 7923814, 8241273 and 13 more]; ACAT1 [PMID 676035, 3174635, 9045657, 12372595, 16049940, 16436377 and 2 more]; BCKDHB [PMID 7317032]; NAGS [PMID 3174635, 7126172, 8898873, 9045657, 12372595, 12459178 and 4 more]; OGDH, OGDHL [PMID 3298976, 4074362, 7317032].
- PDXK catalyses a step that precedes the step catalysed by AOX1; PNPO [PMID 6380540, 10987144, 12824491, 15182361, 15249053].
- PDXP catalyses a step that precedes the step catalysed by AOX1 [PMID 6380540, 14522954]; PNPO.
- PEMT catalyses a step that precedes the step catalysed by AMD1, ASMT, BHMT, CEPT1, CHPT1, COMT, COQ3, COQ5, CPOX, GAMT, JMJD7-PLA2G4B, LPCAT4, MAT2B, NNMT, PIGF, PIGN, PIGO, PISD, PLA2G10, PLA2G12A, PLA2G12B, PLA2G1B, PLA2G2C, PLA2G2D, PLA2G2E, PLA2G2F, PLA2G3, PLA2G5, PLB1, PNMT, PTDSS2, SELENOI; PLA2G2A, PLA2G4B [PMID 1904318, 2925608, 3057511, 8083230, 9417066, 9705332 and 14 more]; PLA2G4A, PLA2G6 [PMID 1904318, 2925608, 3057511, 3346321, 8083230, 8228618 and 19 more]; PLA2G4E [PMID 3057511, 10100195, 11420179, 15944408, 19501189, 20705608]; PLD1 [PMID 3057511, 8530346, 9140189, 9582313, 9761774, 10100195 and 1 more].
- PFAS catalyses a step that precedes the step catalysed by AASS, ACY1, AGXT, ALDH18A1, ALDH4A1, ASNS, ATIC, BCAT2, CAD, CTPS1, FTCD, GFPT1, GGT5, GLS, GLUD2, GMPS, GNPDA2, GOT2, IL4I1, KYAT1, NADSYN1, OAT, TAT; ABAT, EARS2 [PMID 8110788]; FPGS [PMID 1409616, 8110788, 8662720, 18388293]; GAD1, GAD2 [PMID 8110788, 10673368, 14691540, 16759710, 17767149, 18388293]; GART [PMID 2147474, 2183217, 8110788, 11381136, 18388293]; GCLM [PMID 7826375, 8110788, 9675072, 10515893, 10733484, 12663448 and 2 more]; GLUL [PMID 8110788, 8551033, 9359847, 16267323, 18005987, 18388293 and 1 more]; NAGS [PMID 7126172, 8110788]; PSAT1 [PMID 8110788, 12633500, 18388293].
- PFKP catalyses a step that precedes the step catalysed by A4GALT, ABO, ALG13, ALG14, ALG5, B3GALNT1, B3GALT4, B3GALT5, B3GNT5, B3GNT6, B4GALNT1, B4GALT3, B4GALT6, C1GALT1, CDS1, CHPF2, CHSY1, CMAS, CSGALNACT2, CTPS1, DOLK, DPM2, EXT1, EXTL1, GALC, GALNT4, GCNT1, GLB1, MGAT1, MGAT2, MGAT3, MGAT4B, MGAT4C, MGAT5, PCK2, PCYT1A, PCYT2, PIGA, PIGC, PIGH, PIGP, PIGQ, PIGY, POLR3K, PPCS, RFK, RRM1, SUCLA2, SUCLG1, SUCLG2, TUT4, UCK1, UGCG, UGT1A1, UGT1A10, UGT1A3, UGT1A4, UGT1A5, UGT1A6, UGT1A7, UGT1A8, UGT1A9, UGT2A1, UGT2A2, UGT2A3, UGT2B10, UGT2B11, UGT2B15, UGT2B17, UGT2B28, UGT2B4, UGT2B7, UGT8; ALDOC [PMID 340460, 2115809, 2923620, 2960695, 2996495, 3338458 and 20 more].
- PGD catalyses a step that precedes the step catalysed by H6PD, PGLS; RPIA [PMID 3858849, 3932573, 3994686, 4382012, 8978909, 9920387 and 2 more].
- PGLS catalyses a step that precedes the step catalysed by G6PD, H6PD; PGD [PMID 3858849, 3932573, 3994686, 4382012, 8978909, 9920387 and 2 more].
- PGM1 catalyses a step that precedes the step catalysed by ADPGK, GALT, GCK, HK1, HK2, HK3, HKDC1, HPRT1, RPIA, TKTL2; G6PC1 [PMID 2533352, 8211187]; G6PC2 [PMID 2533352, 14722102]; GPI [PMID 2241164, 4829444, 8530082, 19064002]; PNP [PMID 6087295, 9030766, 9305963, 14704851, 14706628]; UPP2 [PMID 7488099, 11278417, 12084455, 12849978].
- PGM2 catalyses a step that precedes the step catalysed by ADPGK, GALT, GCK, HK1, HK2, HK3, HKDC1, HPRT1, PNP, UPP2; G6PC1 [PMID 2533352, 8211187]; G6PC2 [PMID 2533352, 14722102]; GPI [PMID 2241164, 4829444, 8530082, 19064002]; RPIA [PMID 14988808, 17804405]; TKTL2 [PMID 17804405].
- PGP catalyses a step that precedes the step catalysed by GRHPR [PMID 16756993]; HAO2.
- PGS1 catalyses a step that precedes the step catalysed by CDIPT [PMID 2425833, 10799718]; CDS1, CEPT1, CHPT1, CRLS1, GK2, GPAT3, NT5C, PPCS, SELENOI, SGMS1, ST3GAL1, ST3GAL5, ST6GAL1, ST6GALNAC1, ST6GALNAC3, ST6GALNAC4, ST6GALNAC5, ST6GALNAC6, ST8SIA1, ST8SIA5.
- PHGDH catalyses a step that precedes the step catalysed by PSAT1 [PMID 10713460, 11751922, 12633500, 19235232].
- PHOSPHO1 catalyses a step that precedes the step catalysed by CHKA, PCYT1A, PISD, PLD1, SGMS1, SMPD1; PTDSS1 [PMID 15175005]; PTDSS2 [PMID 15175005, 19014349].